Regulon: MYB32 regulon
Species: Arabidopsis thaliana
Database: AGRIS AtRegNet
Regulator gene: AT4G34990, myb domain protein 32

Targets (1):
- PGSIP3 (AT4G33330), plant glycogenin-like starch initiation protein 3: direct, Taylor-Teeples et al. 2014, PMID 25533953
